The Mixed Lineage Kinase Domain-like (MLKL) Family (TC 1.A.105)
============================================================

Transporter Classification Database family. Class 1: Channels/Pores; subclass 1.A: α-Type Channels. Superfamily: Ankyrin Repeat Domain-containing (Ank) Superfamily. 3 transport systems.

1.A.105.1.1  The mixed lineage kinase domain-like (MLKL) protein of 471 aas and 5 TMSs; forms Mg2+-selective channels in the presence of Na+ and K+ (Xia et al. 2016).
  Example: MLKL of Homo sapiens
  Substrates: magnesium(2+)
  Protein: MLKL (Q8NB16) - Mixed lineage kinase domain-like protein - Homo sapiens (Human) - 1 TMS - Cytoplasm
  Structures: 2MSV, 4M67, 4MWI, 5KNJ, 5KO1, 6BWK, 6D74, 6O5Z, 6UX8

1.A.105.1.2  Mixed lineage kinase domain-like protein, MLKL, of 711 aas and 4 N-terminal TMSs.
  Example: MLKL of Balaenoptera acutorostrata scammoni (whale)
  Protein: XP_007198334 - XP_007198334.1 PREDICTED: LOW QUALITY PROTEIN: mixed lineage kinase domain-like protein - Balaenoptera acutorostrata scammoni - 4 TMS

1.A.105.1.3  Mixed lineage kinase domain-like protein, MLKL, isoform X1 of 503 aas.
  Example: MLKL of Acanthaster planci
  Protein: XP_022087427 - XP_022087427.1 mixed lineage kinase domain-like protein isoform X1 - Acanthaster planci